# 3-Hydroxy-2-methylpyridine-5-carboxylate
KEGG compound C01270

[Properties]
- Formula: C7H7NO3
- Exact mass: 153.0426
- Mol weight: 153.14

[Reactions]
- 3-Hydroxy-2-methylpyridine-5-carboxylate + Oxygen + NADH + H+ <=> 2-(Acetamidomethylene)succinate + NAD+ (R03385, EC 1.14.13.242)
- 3-Hydroxy-2-methylpyridine-5-carboxylate + Oxygen + NADPH + H+ <=> 2-(Acetamidomethylene)succinate + NADP+ (R03386, EC 1.14.13.242)
- 3-Hydroxy-2-methylpyridine-4,5-dicarboxylate <=> 3-Hydroxy-2-methylpyridine-5-carboxylate + CO2 (R03461, EC 4.1.1.51)

[Pathways]
- Vitamin B6 metabolism (map00750)
- Microbial metabolism in diverse environments (map01120)

[Cross-references]
- PubChem: 4489
- ChEBI: 15821
- PDB-CCD: 3HM[PDBj]
- J-GLOBAL: J831.772K
